EC 1.1.1.41: isocitrate dehydrogenase (NAD(+))

Reaction catalysed:
- D-threo-isocitrate + NAD(+) = 2-oxoglutarate + CO2 + NADH
Other names: beta-ketoglutaric-isocitric carboxylase; IDH; isocitrate dehydrogenase (NAD); isocitric acid dehydrogenase; isocitric dehydrogenase; NAD dependent isocitrate dehydrogenase; NAD isocitrate dehydrogenase; NAD isocitric dehydrogenase; NAD-linked isocitrate dehydrogenase; NAD-specific isocitrate dehydrogenase; nicotinamide adenine dinucleotide isocitrate dehydrogenase
Comments:
- Unlike EC 1.1.1.42, oxalosuccinate cannot be used as a substrate.
- In eukaryotes, isocitrate dehydrogenase exists in two forms: an NAD(+)-linked enzyme found only in mitochondria and displaying allosteric properties, and a non-allosteric, NADP(+)-linked enzyme that is found in both mitochondria and cytoplasm.
- The enzyme from some species can also use NADP(+) but much more slowly.
Class: Oxidoreductases (EC 1.-.-.-) > Acting on the CH-OH group of donors (EC 1.1.-.-) > With NAD(+) or NADP(+) as acceptor (EC 1.1.1.-)
Rhea reactions: D-threo-isocitrate + NAD(+) = 2-oxoglutarate + CO2 + NADH (RHEA:23632)
Cofactors recorded on its proteins: Mg(2+) (24), Mn(2+) (24)

Swiss-Prot proteins (25 in 19 organisms):
- Ajellomyces capsulatus (Darling's disease fungus) (Histoplasma capsulatum): IDH1 (O13302)
- Arabidopsis thaliana (Mouse-ear cress): IDH5 (Q945K7), IDH6 (Q8LG77)
- Bos taurus (Bovine): IDH3A (P41563)
- Caenorhabditis elegans: idha-1 (Q93714), idhb-1 (Q93353)
- Canis lupus familiaris (Dog) (Canis familiaris): IDH3A (P54836)
- Dictyostelium discoideum (Social amoeba): idhA (Q55BI2), idhB (Q54B68)
- Drosophila melanogaster (Fruit fly): Idh3a (Q9VWH4)
- Homo sapiens (Human): IDH3A (P50213)
- Kluyveromyces lactis (strain ATCC 8585 / CBS 2359 / DSM 70799 / NBRC 1267 / NRRL Y-1140 / WM37) (Yeast) (Candida sphaerica): IDH1 (O94229), IDH2 (O94230)
- Macaca fascicularis (Crab-eating macaque) (Cynomolgus monkey): IDH3A (Q28480)
- Mesocricetus auratus (Golden hamster): IDH3A (P86225)
- Mus musculus (Mouse): Idh3a (Q9D6R2)
- Ostreococcus tauri (Marine green alga): IDH (A0A096P8D3)
- Phaeodactylum tricornutum (strain CCAP 1055/1): IDH1 (B7G620)
- Pongo abelii (Sumatran orangutan) (Pongo pygmaeus abelii): IDH3A (Q5R678)
- Rattus norvegicus (Rat): Idh3a (Q99NA5)
- Saccharomyces cerevisiae (strain ATCC 204508 / S288c) (Baker's yeast): IDH1 (P28834), IDH2 (P28241)
- Schizosaccharomyces pombe (strain 972 / ATCC 24843) (Fission yeast): idh1 (O13696), idh2 (Q9USP8)
- Sus scrofa (Pig): IDH3A (P56471)
